STING signaling pathwayDNA from damaged mitochondria or pathogens can be recognized by cGAS, and cGAS subsequently catalyzes the formation of 2′,3′-cGAMP
Conjugated STING agonists. Shuhao Qu, et al. Mol Ther Nucleic Acids. 2025 Jun 10;36(2). PMC12032345, F1

Overview of STING signaling pathwayDNA from damaged mitochondria or pathogens can be recognized by cGAS, and cGAS subsequently catalyzes the formation of 2′,3′-cGAMP. The resulting 2′,3′-cGAMP binds to STING with “closed” conformation along with translocation. The phosphorylation of transcription factors IRF3 and NF-κB leads to the upregulation of type I IFNs, pro-inflammatory cytokines, and chemokines. CDNs derived from pathogens such as c-di-GMP, c-di-AMP, and 3′,3′-cGAMP and non-CDNs such as SR-717, MSA-2, and diABZI can also trigger the STING signaling pathway.1,18 Safeguards that limit cGAS-STING activation26 include the nucleases TREX1 at the ER and DNase II or ADA2 in the lysosome, the export of cGAMP and subsequent degradation of cGAMP by ENPP1, and the degradation of STING in the lysosomal compartment

Text mining of the figure suggests these Homo sapiens genes: CGAS, ACE, TREX1, ENPP1, TBK1, DNASE2, ADA2, IRF3, IL6, TNF
